phosphatidylinositol 3,4-diphosphate
organism not stated, Comparative Toxicogenomics Database, MeSH C060980

Interactions in context:
- INPP4A protein affects the metabolism of phosphatidylinositol 3,4-diphosphate (PMID 22986054)

Effects on cell and tissue processes:
- phosphatidylinositol 3,4-diphosphate affects positive regulation of phosphatidylinositol 3-kinase signaling (PMID 22986054)
- phosphatidylinositol 3,4-diphosphate affects response to oxidative stress (PMID 22986054)
